MNXR204922: reaction in the MetaNetX namespace

Reaction: CMP (MNXM1103302) + GD1b (MNXM1563986) = CMP-N-acetyl-beta-neuraminate (MNXM1103953) + ganglioside GM1 (MNXM1563993)
Not balanced or not checked.
Compounds:
- CMP (MNXM1103302; chebi:60377), C9H12N3O8P, charge -2, SMILES NC1=NC(=O)N([C@@H]2O[C@H](COP(=O)([O-])[O-])[C@@H](O)[C@H]2O)C=C1
- GD1b (MNXM1563986; vmhM:gd1b_hs), C67H111N4O39*, charge -2, SMILES [*]C(=O)N[C@@H](CO[C@@H]1O[C@H](CO)[C@@H](O[C@@H]2O[C@H](CO)[C@H](O[C@@H]3O[C@H](CO)[C@H](O)[C@H](O[C@@H]4O[C@H](CO)[C@H](O)[C@H](O)[C@H]4O)[C@H]3NC(C)=O)[C@H](O[C@]3(C(=O)[O-])C[C@H](O)[C@@H](NC(C)=O)[C@H]([C@H](O)[C@@H](CO)O[C@]4(C(=O)[O-])C[C@H](O)[C@@H](NC(C)=O)[C@H]([C@H](O)[C@H](O)CO)O4)O3)[C@H]2O)[C@H](O)[C@H]1O)[C@H](O)/C=C/CCCCCCCCCCCCC
- CMP-N-acetyl-beta-neuraminate (MNXM1103953; chebi:57812), C20H29N4O16P, charge -2, SMILES CC(=O)N[C@H]1[C@H]([C@H](O)[C@H](O)CO)O[C@](OP(=O)([O-])OC[C@H]2O[C@@H](N3C=CC(N)=NC3=O)[C@H](O)[C@@H]2O)(C(=O)[O-])C[C@@H]1O
- ganglioside GM1 (MNXM1563993; vmhM:gm1_hs), C56H95N3O31*, charge -1, SMILES [*]C(=O)N[C@@H](CO[C@@H]1O[C@H](CO)[C@@H](O[C@@H]2O[C@H](CO)[C@H](O[C@@H]3O[C@H](CO)[C@H](O)[C@H](O[C@@H]4O[C@H](CO)[C@H](O)[C@H](O)[C@H]4O)[C@H]3NC(C)=O)[C@H](O[C@]3(C(=O)[O-])C[C@H](O)[C@@H](NC(C)=O)[C@H]([C@H](O)[C@H](O)CO)O3)[C@H]2O)[C@H](O)[C@H]1O)[C@H](O)/C=C/CCCCCCCCCCCCC

The same reaction in each source database:
- VMH GD1BS: CMP-N-acetyl-beta-neuraminate(2-) + ganglioside GM1 => h + CMP + GD1b
- VMH HMR_0852: CMP-N-acetyl-beta-neuraminate(2-) + ganglioside GM1 => h + CMP + GD1b
